2-amino-4-nitrophenol
Rattus norvegicus, Comparative Toxicogenomics Database, MeSH C036645

Effects on cell and tissue processes:
- 2-amino-4-nitrophenol results in increased pigmentation, in Kidney Cortex, Kidney Tubules, Proximal (PMID 28321044)
- 2-amino-4-nitrophenol results in increased tissue regeneration, in Kidney Cortex, Kidney Tubules, Proximal (PMID 28321044)
